JUND: pathway-derived functional interactions
Reactome functional interaction network. Organism: Homo sapiens.

- JUND acts on [expression control, same complex, shared input] FOS, FOSL1, FOSL2.
- JUND acts on [expression control, same reaction] H3-3A, H3C1.
- JUND acts on [expression control] ADNP2, AGT, AJUBA, AKR1C3, ANKRD1, ANXA1, ANXA2, APP, ARID1A, ARRB2, ATF4, ATXN1, AURKB, BCR, BIRC2, BNIP3L, BRCA1, BRD2, C4ORF19, CASZ1, CBX5, CCL5, CCN1, CCR7, CD40LG, CDC5L, CDKN1A, CEBPB, CHI3L1, CITED1, CLIC1, CLU, CNTN1, CSF2, CTCFL, CTDSP1, CTNNA1, CXCR3, DAB2, DCAF11, DEAF1, DKK1, DPEP1, DUSP1, DUSP22, E2F6, EAF2, ECD, ECE1, EDN1, EFNA1, EIF4A1, EPCAM, EPS15, ERBB3, ETV4, EVI2B, EZH2, F3, FABP1, FADS3, FOXA2, FOXF1, FOXO3, GATA1, GRIA1, GTF2H1, GUCY2C, H1-2, H1-3, H1-4, H1-5, HAMP, HCFC1, HCLS1, HES4, HLF, HMGA1, HNF4A, HNRNPA0, HNRNPA3, HOXB9, HOXD1, HSP90AB1, HSPA5, ID1, IER2, IGF2, IKZF3, IL2RG, IL3, IL5, IL6, ING4, INO80C, IRF2BP2, IRF4, IRF8, ITGB1BP1, IVL, KANSL3, KAT6A, KDM5B, KLF1, LARP7, LAT, LDLR, LGR5, LILRB1, LMNA, LMO2, LRIF1, MAGEA12, MAGEA2, MAGEA3, MAGEC2, MBIP, MEF2C, MNT, MTTP, MXD1, MYB, MYOG, NF1, NFE2, NFKBIA, NOD2, NOP53, NOTCH3, NQO1, NR0B2, NR1D1, NR2F1, NSD2, NTS, NUP214, P4HB, PASD1, PAXBP1, PCK1, PCK2, PDGFRA, PDGFRB, PGK1, PKN1, PKP1, PLAT, PLCG2, PMAIP1, PMF1.
- JUND acts on [expression control] POLR2J3, POSTN, POU2F2, PPARG, PPL, PPP1R15A, PRDM1, PRDX2, PRKCB, PRMT1, PRMT5, PTEN, PTGER4, PTGIR, PTGS1, PTMA, PTOV1, RBPJ, RCAN1, RHOB, RTN2, RTN4, S100A10, SERPINF2, SFRP1, SFTPD, SKAP1, SLC40A1, SMARCD2, SP5, SPI1, SPON2, SRCAP, SREBF2, SSBP2, STAT1, STAT3, STAT5A, STAT5B, STRN3, SUB1, TAF11, TAL1, TBX5, TEAD1, TGFBR2, THBS1, TIMP1, TNFRSF9, TRIB1, TRNP1, UBQLN1, VRTN, WDR82, WWC2, WWOX, YAP1, ZBTB11, ZBTB7B, ZIM2, ZKSCAN2, ZMYND8, ZNF131, ZNF175, ZNF184, ZNF217, ZNF219, ZNF280D, ZNF335, ZNF341, ZNF460, ZNF543, ZNF547, ZNF587, ZNF593, ZNF595, ZNF805, ZXDB.
- JUND acts on and is acted on by [expression control, same reaction] EGR1.
- JUND acts on and is acted on by [expression control] TCF12.
- JUND is acted on by [activation] MAPK10, MAPK8, MAPK9.
- JUND is acted on by [expression control, same complex, same reaction, shared input] ESR1.
- JUND is acted on by [expression control, same complex, shared input] JUN.
- JUND is acted on by [expression control] CCNT2, E2F1, GTF2B, SREBF1, TBP, ZBTB7A.
- JUND is functionally linked, without direction, to [same complex, same reaction, shared input] EP300.
- JUND is functionally linked, without direction, to [same complex, shared input] ATF2, FOSB, JUNB, MACROH2A1, RAD21, SMC1A, SMC3, SP1, STAG1, STAG2.
- JUND is functionally linked, without direction, to [same reaction] CREB1, EGR2, EGR3, H2AC6, H3C15, H4C1, HIF1A, MEF2D, NCOA3, SRF.